# dihydro-heme d1 dehydrogenase
KEGG ortholog K24867
Symbol: nirN

## Reactions catalysed
* Dihydro-heme d1 + Acceptor <=> Heme d1 + Reduced acceptor (R12698)

## Pathways
* Porphyrin metabolism (map00860)
* Biosynthesis of secondary metabolites (map01110)

## Genes in model organisms
* Pseudomonas aeruginosa PAO1: nirN

## Cross-references
* COG: COG2010 COG2319

## References
* Kawasaki S et al. Gene cluster for dissimilatory nitrite reductase (nir) from Pseudomonas aeruginosa: sequencing and identification of a locus for heme d1 biosynthesis. J Bacteriol 179:235-42 (1997) PMID:8982003
* Adamczack J et al. NirN protein from Pseudomonas aeruginosa is a novel electron-bifurcating dehydrogenase catalyzing the last step of heme d1 biosynthesis. J Biol Chem 289:30753-30762 (2014) PMID:25204657
